A logical model

Compartments: extracellular; cytosol

Species
- trastuzumab [extracellular]: symbol S_2; fixed. Drug trastuzumab
- HRG [extracellular]: symbol S_6; fixed
- erlotinib [extracellular]: symbol S_8; fixed. Drug erlotinib
- EGF [extracellular]: symbol S_9; fixed. Epidermal growth factor UniProt ID: P01133 Gene Name: EGF Gene ID: 1950
- pertuzumab [extracellular]: symbol S_15; fixed. Drug pertuzumab
- ERBB2 [cytosol]: symbol S_1; initial 0; levels 0-1. v-erb-b2 erythroblastic leukemia viral oncogene homolog 2, neuro/glioblastoma derived oncogene homolog (avian)
- ERBB1 [cytosol]: symbol S_3; initial 0; levels 0-1. Epidermal growth factor receptor
- p70S6K [cytosol]: symbol S_4; initial 0; levels 0-1. Ribosomal protein S6 kinase, 70kDa, polypeptide 1 UniProt ID: P23443
- AKT [cytosol]: symbol S_5; initial 0; levels 0-1. v-akt murine thymoma viral oncogene homolog 1 [Homo sap
- ERK1_2 [cytosol]: symbol S_7; initial 0; levels 0-1. Mitogen-activated protein kinase 3 (ERK1) UniProt ID: P27361 Gene Name: MAPK1 Gene ID: 55
- PDK1 [cytosol]: symbol S_10; initial 0; levels 0-1. PDK1 = pyruvate dehydrogenase kinase, isozyme 1 UniProt ID: O15530 Gene Name: PDK1
- PKCa [cytosol]: symbol S_11; initial 0; levels 0-1. Protein Kinase C, alpha UniProt ID: P17252
- MEK1_2 [cytosol]: symbol S_12; initial 0; levels 0-1. MAP2K1 = mitogen-activated protein kinase kinase 1 UniProt ID: Q02750 Gene Name: MAP2K1 Gene ID: 5604 MAP2K2 = mitogen-activated protein kinase kinase 2
- mTOR [cytosol]: symbol S_13; initial 0; levels 0-1. Mammalian target of rapamycin UniProt ID: P42345 Gene Name: MTOR Gene ID: 2475
- ERBB3 [cytosol]: symbol S_14; initial 0; levels 0-1. v-erb-b2 erythroblastic leukemia viral oncogene homolog 3 (avian) Receptor tyrosine-protein kinase erbB-3
- PLCg [cytosol]: symbol S_16; initial 0; levels 0-1. PLCG1 = phospholipase C, gamma 1 UniProt ID: P19174

Logical rules
- ERBB2 [cytosol]: level 1 if S_1 = 1 and not (S_2 = 1 or S_15 = 1 or S_8 = 1); otherwise 0
   inputs: trastuzumab [extracellular] (inhibits), pertuzumab [extracellular] (inhibits), ERBB2 [cytosol] (activates), erlotinib [extracellular] (inhibits)
   ERBB2 positively self-regulates [1]. The drug erlotinib inhibits ErbB2 [1, 2, 3].
- ERBB1 [cytosol]: level 1 if S_3 = 1 and not (S_8 = 1 or S_15 = 1) or S_16 = 1 and not (S_8 = 1 or S_15 = 1) or S_9 = 1 and not (S_8 = 1 or S_15 = 1); otherwise 0
   inputs: ERBB1 [cytosol] (activates), pertuzumab [extracellular] (inhibits), PLCg [cytosol] (activates), EGF [extracellular] (activates), erlotinib [extracellular] (inhibits)
   ERBB1 positively regulates itself [1]. EGF positively regulates ERBB1 [1, 2, 3, 4]. PLCg activates ERBB1 [1, 7].
- p70S6K [cytosol]: level 1 if S_7 = 1 or S_13 = 1 or S_4 = 1 or S_5 = 1; otherwise 0
   inputs: ERK1_2 [cytosol] (activates), AKT [cytosol] (activates), mTOR [cytosol] (activates), p70S6K [cytosol] (activates)
   p70S6K activates itself [1]. AKT activates p70S6K [1, 2]. ERK1_2 activates p70S6K [1, 3].
- AKT [cytosol]: level 1 if S_10 = 1 or S_13 = 1 or S_5 = 1 or S_14 = 1; otherwise 0
   inputs: AKT [cytosol] (activates), ERBB3 [cytosol] (activates), mTOR [cytosol] (activates), PDK1 [cytosol] (activates)
   AKT activates itself [1].  mTOR activates AKT [1, 6]. PDK1 activates AKT [1
- ERK1_2 [cytosol]: level 1 if S_10 = 1 or S_7 = 1 or S_14 = 1 or S_12 = 1; otherwise 0
   inputs: ERK1_2 [cytosol] (activates), ERBB3 [cytosol] (activates), MEK1_2 [cytosol] (activates), PDK1 [cytosol] (activates)
   ERK1_2 activates itself [1]. ERBB3 activates ERK1_2 [1]. MEK1_2 activates ERK1_2 [1, 2].
- PDK1 [cytosol]: level 1 if S_1 = 1 or S_10 = 1 or S_14 = 1 or S_3 = 1; otherwise 0
   inputs: ERBB1 [cytosol] (activates), ERBB3 [cytosol] (activates), ERBB2 [cytosol] (activates), PDK1 [cytosol] (activates)
   PDK1 activates itself [1]. ERBB1 activates PDK1 [1, 2, 3, 4, 5]. ERBB2
- PKCa [cytosol]: level 1 if S_16 = 1 or S_11 = 1; otherwise 0
   inputs: PKCa [cytosol] (activates), PLCg [cytosol] (activates)
   PKCa activates itself [1]. PLCg activates PKCa [1, 2].
- MEK1_2 [cytosol]: level 1 if S_14 = 1 or S_1 = 1 or S_3 = 1 or S_12 = 1; otherwise 0
   inputs: ERBB1 [cytosol] (activates), ERBB3 [cytosol] (activates), MEK1_2 [cytosol] (activates), ERBB2 [cytosol] (activates)
   MEK1_2 positively regulates itself [1]. ERBB1 activates MEK1_2 [1, 2, 3, 4]. ERBB2 activates MEK1_2 [1, 3, 4]. ERBB3activates MEK1_2 [1, 3, 5].
- mTOR [cytosol]: level 1 if S_5 = 1 or S_13 = 1; otherwise 0
   inputs: AKT [cytosol] (activates), mTOR [cytosol] (activates)
   mTOR positively regulates itself [1]. AKT activates mtor [1, 2]
- ERBB3 [cytosol]: level 1 if S_14 = 1 and not (S_8 = 1 or S_15 = 1) or S_6 = 1 and not (S_8 = 1 or S_15 = 1); otherwise 0
   inputs: ERBB3 [cytosol] (activates), HRG [extracellular] (activates), pertuzumab [extracellular] (inhibits), erlotinib [extracellular] (inhibits)
   ERBB3 positvely self-regulates [1]. HRG activates ERBB3 [1, 4]. The drug er
- PLCg [cytosol]: level 1 if S_14 = 1 or S_3 = 1 or S_1 = 1 or S_16 = 1; otherwise 0
   inputs: ERBB1 [cytosol] (activates), ERBB3 [cytosol] (activates), ERBB2 [cytosol] (activates), PLCg [cytosol] (activates)
   PLCgamma activates itself [1]. ERBB1 activates PLCg [1, 2, 3]. ERBB2 activa

This is SKBR3 Breast Cell Line Short-term ErbB Network (SBML model, repository sybila/biodivine-boolean-models).

Publication: PMID 24970389

Background Despite promising progress in targeted breast cancer therapy, drug resistance remains challenging. The monoclonal antibody drugs trastuzumab and pertuzumab as well as the small molecule inhibitor erlotinib were designed to prevent ErbB-2 and ErbB-1 receptor induced deregulated protein signalling, contributing to tumour progression. The oncogenic potential of ErbB receptors unfolds in case of overexpression or mutations. Dimerisation with other receptors allows to bypass pathway blockades. Our intention is to reconstruct the ErbB network to reveal resistance mechanisms. We used longitudinal proteomic data of ErbB receptors and downstream targets in the ErbB-2 amplified breast cancer cell lines BT474, SKBR3 and HCC1954 treated with erlotinib, trastuzumab or pertuzumab, alone or combined, up to 60 minutes and 30 hours, respectively. In a Boolean modelling approach, signalling networks were reconstructed based on these data in a cell line and time course specific manner, including prior literature knowledge. Finally, we simulated network response to inhibitor combinations to detect signalling nodes reflecting growth inhibition. Results The networks pointed to cell line specific activation patterns of the MAPK and PI3K pathway. In BT474, the PI3K signal route was favoured, while in SKBR3, novel edges highlighted MAPK signalling. In HCC1954, the inferred edges stimulated both pathways. For example, we uncovered feedback loops amplifying PI3K signalling, in line with the known trastuzumab resistance of this cell line. In the perturbation simulations on the short-term networks, we analysed ERK1/2, AKT and p70S6K. The results indicated a pathway specific drug response, driven by the type of growth factor stimulus. HCC1954 revealed an edgetic type of PIK3CA-mutation, contributing to trastuzumab inefficacy. Drug impact on the AKT and ERK1/2 signalling axes is mirrored by effects on RB and RPS6, relating to phenotypic events like cell growth or proliferation. Therefore, we additionally analysed RB and RPS6 in the long-term networks. Conclusions We derived protein interaction models for three breast cancer cell lines. Changes compared to the common reference network hint towards individual characteristics and potential drug resistance mechanisms. Simulation of perturbations were consistent with the experimental data, confirming our combined reverse and forward engineering approach as valuable for drug discovery and personalised medicine.